EC 4.1.1.91: salicylate decarboxylase (BRENDA)
KEGG pathways: Aminobenzoate degradation; Benzoate degradation; Microbial metabolism in diverse environments
MetaCyc pathways: salicylate degradation III

Kirimura, K.; Gunji, H.; Wakayama, R.; Hattori, T.; Ishii, Y. Enzymatic Kolbe-Schmitt reaction to form salicylic acid from phenol: enzymatic characterization and gene identification of a novel enzyme, Trichosporon moniliiforme salicylic acid decarboxylase (2010), Biochem. Biophys. Res. Commun., 394, 279-284.
Organisms: Cutaneotrichosporon moniliiforme, Cutaneotrichosporon moniliiforme WU-0401
Natural substrates and products: salicylate -> phenol + CO2 [Cutaneotrichosporon moniliiforme, Cutaneotrichosporon moniliiforme WU-0401]
Substrates and products: 2,3-dihydroxybenzoate <=> 1,2-dihydroxybenzene + CO2 (product: i.e. catechol) [Cutaneotrichosporon moniliiforme, Cutaneotrichosporon moniliiforme WU-0401]; 2,4-dihydroxybenzoate <=> 1,3-dihydroxybenzene + CO2 (i.e beta-resorcylic acid; product: i.e. resorcinol) [Cutaneotrichosporon moniliiforme, Cutaneotrichosporon moniliiforme WU-0401]; 2,6-dihydroxybenzoate <=> 1,3-dihydroxybenzene + CO2 (i.e gamma-resorcylic acid; product: i.e. resorcinol) [Cutaneotrichosporon moniliiforme]; 4-aminosalicylate <=> 3-aminophenol + CO2 [Cutaneotrichosporon moniliiforme]; the enzyme does not catalyse the carboxylation of cresol. The enzyme does not catalyse the decarboxylation of 3-hydroxybenzoate, 4-hydroxybenzoate, 3,4-dihydroxybenzoate, 5-dihydroxybenzoate, 3-methylsalicylate, 4-methylsalicylate, and vanillic acid (4-hydroxy-3-methoxybenzoate). The substrate recognition of the enzyme for decarboxylation seems to depend strictly on hydroxybenzoic acid with two neighboring hydroxyl and carboxyl groups in the active center of the enzyme [Cutaneotrichosporon moniliiforme, Cutaneotrichosporon moniliiforme WU-0401]; salicylate <=> phenol + CO2 (in the reverse direction the enzyme catalyses the regioselective carboxylation of phenol into stoichiometric amounts of salicylic acid) [Cutaneotrichosporon moniliiforme, Cutaneotrichosporon moniliiforme WU-0401]
Cofactors: the enzyme does not require pyridoxal 5'-phosphate, NADH, and NADPH [Cutaneotrichosporon moniliiforme]
Metals and ions: Fe2+ (1 mM, 1.5fold stimulation of carboxylation activity, no effect on decarboxylation activity) [Cutaneotrichosporon moniliiforme]
Inhibitors (-): AgNO3 (1 mM, complete loss of decarboxylation activity, 60% loss of carboxylation activity) [Cutaneotrichosporon moniliiforme]; CuCl2 (1 mM, 70% loss of carboxylation activity, 14% loss of decarboxylation activity) [Cutaneotrichosporon moniliiforme]; diethyl dicarbonate (1 mM, 37% inhibition of carboxylation activity, 21% inhibition of decarboxylation activity) [Cutaneotrichosporon moniliiforme]; HgCl2 (1 mM, complete inhibition of decarboxylation activity, 94% loss of carboxylation activity) [Cutaneotrichosporon moniliiforme]; hydroxylamine (1 mM, 23% inhibition of carboxylation activity, 9% inhibition of decarboxylation activity) [Cutaneotrichosporon moniliiforme]; the enzyme is oxygen-insensitive [Cutaneotrichosporon moniliiforme]; NEM (1 mM, 28% loss of carboxylation activity, 6% loss of decarboxylation activity) [Cutaneotrichosporon moniliiforme]; NiCl2 (1 mM, 85% loss carboxylation activity, 46% loss of decarboxylation activity) [Cutaneotrichosporon moniliiforme]; p-chloromercuribenzoic acid (0.2 mM, 49% loss of carboxylation activity, 82% loss of decarboxylation activity) [Cutaneotrichosporon moniliiforme]
KM: 1.08 mM for salicylate (pH 5.5, 40°C) [Cutaneotrichosporon moniliiforme]; 123 mM for phenol (pH 5.5, 30°C) [Cutaneotrichosporon moniliiforme]
kcat: 0.034 s-1 for salicylate (pH 5.5, 40°C) [Cutaneotrichosporon moniliiforme]; 1.1 s-1 for phenol (pH 5.5, 30°C) [Cutaneotrichosporon moniliiforme]
Specific activity: 0.47 µmol/min/mg (pH 5.5, 40°C, production of phenol from salicylic acid) [Cutaneotrichosporon moniliiforme]
Subunits: homotetramer (4 * 40000, SDS-PAGE) [Cutaneotrichosporon moniliiforme]
Molecular weight: 40000 Da (4 * 40000, SDS-PAGE) [Cutaneotrichosporon moniliiforme]; 140000 Da (gel filtration) [Cutaneotrichosporon moniliiforme]
pH optimum: 5.5 (production of phenol from salicylate) [Cutaneotrichosporon moniliiforme]
pH range: 5-8.5 (pH 5.0: about 75% of maximal activity, pH 8.5: about 50% of maximal activity, production of phenol from salicylate) [Cutaneotrichosporon moniliiforme]
Temperature optimum: 30 °C (carboxylation activity) [Cutaneotrichosporon moniliiforme]; 40 °C (assay at, decarboxylation activity) [Cutaneotrichosporon moniliiforme]
Temperature range: 20-30 °C (20°C: about 35% of maximal activity, 30°C: maximal activity, 40°C: about 10% of maximal activity, production of salicylate from phenol) [Cutaneotrichosporon moniliiforme]
Thermal stability: 30 °C (1 h, carboxylation activity is stable up to) [Cutaneotrichosporon moniliiforme]; 40 °C (1 h, decarboxylation activity is stable up to, 60% of the carboxylation activity is retained) [Cutaneotrichosporon moniliiforme]; 50 °C (1 h, 40% of the decarboxylation activity is retained) [Cutaneotrichosporon moniliiforme]
Oxidation stability: the enzyme is oxygen insensitive [Cutaneotrichosporon moniliiforme]
Cloning: recombinant Escherichia coli expressing sdc converts 40 mM phenol to 10.6 mM salicylate with a 27% (mol/mol) yield at 30°C for 9 h [Cutaneotrichosporon moniliiforme]
Application: synthesis (selective and ecological production by carboxylation of phenol to form salicylate, the enzymatic KolbeSchmitt reaction) [Cutaneotrichosporon moniliiforme]
Names used: salicylic acid decarboxylase [Cutaneotrichosporon moniliiforme]; SCD [Cutaneotrichosporon moniliiforme]

Hu, Y.; Hua, Q.; Sun, G.; Shi, K.; Zhang, H.; Zhao, K.; Jia, S.; Dai, Y.; Wu, Q. The catalytic activity for ginkgolic acid biodegradation, homology modeling and molecular dynamic simulation of salicylic acid decarboxylase (2018), Comput. Biol. Chem., 75, 82-90 .
Organisms: Cutaneotrichosporon moniliiforme
Protein: sdc (P0CT50)
Substrates and products: ginkgolic acid C15:1 -> 3-(8Z-pentadecenyl)-phenol + CO2
Metals and ions: Zn2+ (presence of Zn2+ in the active center)
KM: 0.046 mM for ginkgolic acid C15:1 (pH not specified in the publication, 40°C)
Source tissue: seed
Crystal structure: homology modeling of structure and molecular docking of substrates salicylic acid and ginkgolic acid C15:1
Cloning: expression in Escherichia coli
Names used: SDC